MNXR156178: Exit of 31-O-Desmethyl,19-Hydroxy,37, 39-Epoxy-tacrolimus into hepatic vein

Reaction: 31-O-Desmethyl,19-Hydroxy,37, 39-Epoxy-tacrolimus (MNXM744698) [side 1] = 31-O-Desmethyl,19-Hydroxy,37, 39-Epoxy-tacrolimus (MNXM744698) [side 2]
Mass and charge balanced. Transport between compartments.
Compounds:
- 31-O-Desmethyl,19-Hydroxy,37, 39-Epoxy-tacrolimus (MNXM744698; biggM:epoxtac), C41H63NO14, charge 0, SMILES COC1CC(C)C2C=C3CC(O)(CC(O)C(C)C(/C(C)=C/C4CCC(O)C(O)C4)OC(=O)C4CCCCN4C(=O)C(=O)C4(O)OC1C(O)CC4C)OCC3CO2

The same reaction in each source database:
- BiGG EPOXTACitr: 31-O-Desmethyl,19-Hydroxy,37, 39-Epoxy-tacrolimus [endoplasmic reticulum] = 31-O-Desmethyl,19-Hydroxy,37, 39-Epoxy-tacrolimus [cytosol]
- BiGG EPOXTACtev (Exit of 31-O-Desmethyl,19-Hydroxy,37, 39-Epoxy-tacrolimus into hepatic vein): 31-O-Desmethyl,19-Hydroxy,37, 39-Epoxy-tacrolimus [extracellular] = 31-O-Desmethyl,19-Hydroxy,37, 39-Epoxy-tacrolimus [cytosol]
- BiGG EX_epoxtac_e (Exchange reaction for 31-O-Desmethyl,19-Hydroxy,37, 39-Epoxy-tacrolimus in hepatic vein): 31-O-Desmethyl,19-Hydroxy,37, 39-Epoxy-tacrolimus [model boundary] = 31-O-Desmethyl,19-Hydroxy,37, 39-Epoxy-tacrolimus [extracellular]
- VMH EPOXTACitr: 31-O-Desmethyl,19-Hydroxy,37, 39-Epoxy-tacrolimus [cytosol] => 31-O-Desmethyl,19-Hydroxy,37, 39-Epoxy-tacrolimus [endoplasmic reticulum]
- VMH EPOXTACtev: 31-O-Desmethyl,19-Hydroxy,37, 39-Epoxy-tacrolimus [cytosol] => 31-O-Desmethyl,19-Hydroxy,37, 39-Epoxy-tacrolimus [extracellular]
